Caption: Genes inhibited to decrease acetyl-CoA consumption. Since acetate is a byproduct synthesized by E. coli under both aerobic and anaerobic condition, the acetate formation genes, ackA and pta, were frequently deleted to avoid the consumption of acetyl-CoA to acetate. ack and pta encode the enzyme of acetyl-CoA kinase and phosphate acetyltransferase, respectively. In addition, acetyl-CoA is consumed significantly by TCA cycle aerobically. Therefore, the deletion of sucA, encoding for α-ketoglutarate dehydrogenase, sucC, encoding for succinyl-CoA synthetase and fumC, encoding for fumarase, were also used for increasing acetyl-CoA concentration. The orange shadowed area represents the CoA-dependent pathway for 1-butanol and poly-3-hydroxybutyrate (PHB) synthesis, whose production improved by applying the deletion of acetyl-CoA consuming pathways. Dashed arrows indicate multi-step reactions.
Paper: Metabolic Engineering Design Strategies for Increasing Acetyl-CoA Flux. Jason T. Ku, et al. Metabolites. 2020 Apr;10(4):166. PMC7240943, F3
Pathway figure: Genes inhibited to decrease acetyl-CoA consumption
